CCDC112 (coiled-coil domain containing 112)
Signalling relations curated in SPIKE. Organism: Homo sapiens.

- Interacts with: CCDC85B (Y2H) [PMID 16189514]; TEX9 (Y2H) [PMID 16189514, 17145710]; LURAP1 (Y2H) [PMID 17145710]